GLYAT (glycine-N-acyltransferase)
Signalling relations curated in SPIKE. Organism: Homo sapiens.

Interacts with: VOPP1 (Y2H) [PMID 16169070]; GPRASP1 (IP) [PMID 16169070]; PTN (IP) [PMID 16169070, 16713569]